Pathway: LPS lipid A biosynthesis
Organism: Phenylobacterium zucineum (strain HLK1)

Class: Bacterial outer membrane biogenesis

Member: UDP-3-O-acylglucosamine N-acyltransferase, gene lpxD (PHZ_c1770), UniProt B4RBY4, EC 2.3.1.191
  a UDP-3-O-[(3R)-3-hydroxyacyl]-alpha-D-glucosamine + a (3R)-hydroxyacyl-[ACP] = a UDP-2-N,3-O-bis[(3R)-3-hydroxyacyl]-alpha-D-glucosamine + holo-[ACP] + H(+) [RHEA:53836]
  Function: Catalyzes the N-acylation of UDP-3-O-acylglucosamine using 3-hydroxyacyl-ACP as the acyl donor. Is involved in the biosynthesis of lipid A, a phosphorylated glycolipid that anchors the lipopolysaccharide to the outer membrane of the cell.
  Evidence for the pathway: by sequence model
